Importin subunit alpha-4 (gene KPNA4, UniProt O00629, HMDBP08459, locus 3q25.33); also called Importin alpha Q1, Karyopherin subunit alpha-4, Qip1

Organism: Homo sapiens
Location: Nucleus; Cytoplasm
General function: Involved in binding
Specific function: Functions in nuclear protein import as an adapter protein for nuclear receptor KPNB1. Binds specifically and directly to substrates containing either a simple or bipartite NLS motif. Docking of the importin/substrate complex to the nuclear pore complex (NPC) is mediated by KPNB1 through binding to nucleoporin FxFG repeats and the complex is subsequently translocated through the pore by an energy requiring, Ran- dependent mechanism. At the nucleoplasmic side of the NPC, Ran binds to importin-beta and the three components separate and importin-alpha and -beta are re-exported from the nucleus to the cytoplasm where GTP hydrolysis releases Ran from importin. The directionality of nuclear import is thought to be conferred by an asymmetric distribution of the GTP- and GDP-bound forms of Ran between the cytoplasm and nucleus. In vitro, mediates the nuclear import of human cytomegalovirus UL84 by recognizing a non- classical NLS. In vitro, mediates the nuclear import of human cytomegalovirus UL84 by recognizing a nonclassical NLS
Domains: Arm (PF00514), IBB (PF01749)

Associated metabolites
Guanosine triphosphate

Gene Ontology
Component: cell part; nuclear pore; nuclear part; intracellular organelle part; organelle part; nucleus; intracellular membrane-bounded organelle; membrane-bounded organelle; organelle; cytoplasm; intracellular part
Function: transporter activity; substrate-specific transporter activity; protein transporter activity; binding
Process: establishment of localization; transport; protein transport; intracellular protein transport; protein targeting; protein import into nucleus

References
PMID 14702039, PMID 15489334, PMID 18669648, PMID 19690332, PMID 17081983, PMID 19413330, PMID 12610148, PMID 9395085, PMID 9168958